Sulfur Metabolism in an unnamed organism
Subsystem of iBsu1103 (BioModels MODEL2408030002), a genome-scale metabolic model of an unnamed organism. It holds 15 reactions and 11 genes.

- Oxygen_O2 + flavin_mononucleotide reduced_C17H22N4O9P + Sulfoacetate_C2H2O5S → H2O_H2O + Glyoxylate_C2HO3 + FMN_C17H20N4O9P + Sulfite_HO3S in the cytosol. FMNH2-dependent monooxygenase (sulfoacetate), encoded by MUY_00971.
- H2O_H2O + Glutathione_C10H16N3O6S ⇌ L Glutamate + Cys Gly in the cytosol. glutathione hydralase (periplasmic) (EC 2.3.2.2), encoded by (MUY_01429) or (MUY_02638) or (MUY_04324).
- L Glutamate + 3 Cyano L alanine ⇌ H2O_H2O + gamma Glutamyl beta cyanoalanine in the cytosol. (5-Glutamyl)-peptide:amino-acid 5-glutamyltransferase (EC 2.3.2.2), encoded by MUY_01429.
- H2O_H2O + Leukotriene C4 ⇌ L Glutamate + Leukotriene D4 in the cytosol. (5-Glutamyl)-peptide:amino-acid 5-glutamyltransferase (EC 2.3.2.2), encoded by MUY_01429.
- 3 NADPH_C21H27N7O17P3 + 4 H+_H + Sulfite_HO3S → 3 H2O_H2O + 3 NADP+_C21H26N7O17P3 + Hydrogen sulfide in the cytosol. hydrogen-sulfide:NADP+ oxidoreductase (EC 1.8.1.2), encoded by MUY_01367 and MUY_01366.
- Oxygen_O2 + flavin_mononucleotide reduced_C17H22N4O9P + hexanesulfonate_C6H13O3S → H2O_H2O + FMN_C17H20N4O9P + Sulfite_HO3S + hexanal_C6H12O in the cytosol. FMN-dependent monooxygenase (hexanesulfonate), encoded by MUY_00971.
- H2O2_H2O2 + 2 Glutathione_C10H16N3O6S → 2 H2O_H2O + Glutathione disulfide in the cytosol. Glutathione:hydrogen-peroxide oxidoreductase (EC 1.11.1.9), encoded by MUY_02391.
- ATP_C10H13N5O13P3 + Sulfate_O4S + H+_H ⇌ Pyrophosphate_H2O7P2 + Adenylyl sulfate in the cytosol. ATP:sulfate adenylyltransferase (EC 2.7.7.4), encoded by MUY_01790.
- ATP_C10H13N5O13P3 + Adenylyl sulfate ⇌ ADP_C10H13N5O10P2 + 3' Phosphoadenylyl sulfate in the cytosol. ATP:adenylylsulfate 3'-phosphotransferase (EC 2.7.1.25), encoded by MUY_01791.
- Adenylyl sulfate + trdrd_C6H9NO2R2S2 → AMP_C10H13N5O7P + Sulfite_HO3S + trdox_C6H7NO2R2S2 in the cytosol. APSPTi (EC 1.8.4.10), encoded by (MUY_01788) or (MUY_02193).
- Oxygen_O2 + flavin_mononucleotide reduced_C17H22N4O9P + Methanesulfonic acid → H2O_H2O + FMN_C17H20N4O9P + Formaldehyde_CH2O + Sulfite_HO3S in the cytosol. FMNH2-dependent monooxygenase (methanesulfonate) (EC 1.14.14.34), encoded by MUY_00971.
- Oxygen_O2 + Taurine_C2H7NO3S + flavin_mononucleotide reduced_C17H22N4O9P → H2O_H2O + FMN_C17H20N4O9P + Sulfite_HO3S + Aminoacetaldehyde_C2H6NO in the cytosol. FMN-dependent monooxygenase (taurine) (EC 1.14.14.5), encoded by MUY_00971.
- Oxygen_O2 + flavin_mononucleotide reduced_C17H22N4O9P + 2 Hydroxyethanesulfonate → H2O_H2O + FMN_C17H20N4O9P + Sulfite_HO3S + Glycolaldehyde_C2H4O2 in the cytosol. FMNH2-dependent monooxygenase (EC 1.14.14.5), encoded by MUY_00971.
- Oxygen_O2 + flavin_mononucleotide reduced_C17H22N4O9P + ethanesulfonate_C2H5O3S → H2O_H2O + FMN_C17H20N4O9P + Acetaldehyde_C2H4O + Sulfite_HO3S in the cytosol. FMNH2-dependent monooxygenase (ethanesulfonate), encoded by MUY_00971.
- Oxygen_O2 + flavin_mononucleotide reduced_C17H22N4O9P + butanesulfonate_C4H9O3S → H2O_H2O + FMN_C17H20N4O9P + Sulfite_HO3S + Butanal_C4H8O in the cytosol. FMNH2-dependent monooxygenase (butanesulfonate) (EC 1.14.14.5), encoded by MUY_00971.

Genes: MUY_00971, MUY_02391, MUY_01790, MUY_01429, MUY_02638, MUY_04324, MUY_01791, MUY_01367, MUY_01366, MUY_01788, MUY_02193